Rmi1 (MGI:MGI:1921636)
Organism: Mus musculus
Type: Gene Ontology causal activity model

Annotated activities:
- Rmi1 acts causally upstream of or within multicellular organism growth [mutant phenotype: PMID 20050919]
- Rmi1 acts causally upstream of or within reduction of food intake in response to dietary excess [mutant phenotype: PMID 20050919]
- Rmi1 acts causally upstream of or within glucose homeostasis [mutant phenotype: PMID 20050919]
- Rmi1 acts causally upstream of or within response to dietary excess [mutant phenotype: PMID 20050919]
- Rmi1 acts causally upstream of or within response to glucose [mutant phenotype: PMID 20050919]
- Rmi1 has no recorded molecular function [no data found: GO_REF:0000015]